# Formyl-5-hydroxykynurenamine
KEGG compound C05647

Properties
* Formula: C10H12N2O3
* Exact mass: 208.0848
* Mol weight: 208.21

Reactions
* Serotonin + Oxygen <=> Formyl-5-hydroxykynurenamine (R02909, EC 1.13.11.52)

Pathways
* Tryptophan metabolism (map00380)

Cross-references
* PubChem: 7958
* ChEBI: 28736
* J-GLOBAL: J2.756.641C
